MNXR158565: HMR 2682

Reaction: (R)-carnitine [side 1] + Eicosenoylcarnitine(7) [side 2] = (R)-carnitine [side 2] + Eicosenoylcarnitine(7) [side 1]
Mass and charge balanced. Transport between compartments.

The same reaction in each source database:
- BiGG HMR_2682 (HMR 2682): L-Carnitine [mitochondrion] + Eicosenoylcarnitine(7) [cytosol] = L-Carnitine [cytosol] + Eicosenoylcarnitine(7) [mitochondrion]
